Lipoprotein biosynthesis (diacylglyceryl transfer) in Clostridium tetani (strain Massachusetts / E88)

Class: Protein modification

Member: Phosphatidylglycerol--prolipoprotein diacylglyceryl transferase, gene lgt (CTC_00251), UniProt Q899D2, EC 2.5.1.145
  L-cysteinyl-[prolipoprotein] + a 1,2-diacyl-sn-glycero-3-phospho-(1'-sn-glycerol) = an S-1,2-diacyl-sn-glyceryl-L-cysteinyl-[prolipoprotein] + sn-glycerol 1-phosphate + H(+) [RHEA:56712]
  Location: Cell membrane; Multi-pass membrane protein
  Function: Catalyzes the transfer of the diacylglyceryl group from phosphatidylglycerol to the sulfhydryl group of the N-terminal cysteine of a prolipoprotein, the first step in the formation of mature lipoproteins.
  Evidence for the pathway: by sequence model
